Organism: Psychrobacter arcticus (strain DSM 17307 / VKM B-2377 / 273-4)

Sub-pathway: glycolate from 2-phosphoglycolate
Step 1 of 1: Phosphoglycolate phosphatase, gene Psyc_2124, UniProt Q4FPT7, EC 3.1.3.18
  2-phosphoglycolate + H2O = glycolate + phosphate [RHEA:14369]
  Cofactors: Mg(2+)
  Function: Specifically catalyzes the dephosphorylation of 2-phosphoglycolate. Is involved in the dissimilation of the intracellular 2-phosphoglycolate formed during the DNA repair of 3'-phosphoglycolate ends, a major class of DNA lesions induced by oxidative stress.
  Evidence for the pathway: by sequence model

Pathway: glycolate biosynthesis (organic acid metabolism) in Psychrobacter arcticus (strain DSM 17307 / VKM B-2377 / 273-4).
